# Fleroxacin
KEGG compound C13179

Properties:
- Formula: C17H18F3N3O3
- Exact mass: 369.1300
- Mol weight: 369.34

Comment:
- Same as: D01716

Cross-references:
- CAS: 79660-72-3
- PubChem: 585243
- ChEBI: 31810
- J-GLOBAL: J23.768J
